Type: chemical
Organism: Homo sapiens

Targets:
- [this chemical] down-regulates PDPK1 by chemical inhibition. Other

Regulator: OSU-03012
Identifier: CHEBI:131196